Equol
Capra hircus, Comparative Toxicogenomics Database, MeSH D060754

Interactions in context:
- Equol inhibits the reaction [ABCG2 protein results in increased transport of 2-amino-1-methyl-6-phenylimidazo(4,5-b)pyridine] (PMID 23652544)

Effects on cell and tissue processes:
- Equol inhibits the reaction [ABCG2 protein results in increased transport], in Kidney, Cell Line (PMID 23652544)
